MNXR181413: alcohol dehydrogenase [NAD(P)+]

Reaction: (2E)-geranial (MNXM1368412) + H(+) (MNXM1) + NADPH (MNXM738702) = (1S,2S,4R)-endo-fenchol (MNXM1371317) + NADP(+) (MNXM5)
Mass and charge balanced.
Compounds:
- (2E)-geranial (MNXM1368412; chebi:16980), C10H16O, charge 0, SMILES CC(C)=CCC/C(C)=C/C=O
- H(+) (MNXM1; mnx:PROTON), H, charge 1, SMILES [H+]
- NADPH (MNXM738702; chebi:57783), C21H26N7O17P3, charge -4, SMILES NC(=O)C1=CN([C@@H]2O[C@H](COP(=O)([O-])OP(=O)([O-])OC[C@H]3O[C@@H](N4C=NC5=C4N=CN=C5N)[C@H](OP(=O)([O-])[O-])[C@@H]3O)[C@@H](O)[C@H]2O)C=CC1
- (1S,2S,4R)-endo-fenchol (MNXM1371317; chebi:15405), C10H18O, charge 0, SMILES CC1(C)[C@@H]2CC[C@@](C)(C2)[C@@H]1O
- NADP(+) (MNXM5; chebi:58349), C21H25N7O17P3, charge -3, SMILES NC(=O)C1=CC=C[N+]([C@@H]2O[C@H](COP(=O)([O-])OP(=O)([O-])OC[C@H]3O[C@@H](N4C=NC5=C4N=CN=C5N)[C@H](OP(=O)([O-])[O-])[C@@H]3O)[C@@H](O)[C@H]2O)=C1
EC numbers: 1.1.1.71 (alcohol dehydrogenase [NAD(P)(+)])

The same reaction in each source database:
- ModelSEED rxn36080 (alcohol dehydrogenase [NAD(P)+]; ALCOHOL-DEHYDROGENASE-NADP+-RXN.c.metaexp.CPD-685_GERANIAL_NADP_NADPH; alcohol dehydrogenase [NAD(P)]; alcohol:NAD(P)+ oxidoreductase; aldehyde reductase (NADPH/NADH); retinal reductase): NADP + Fenchyl alcohol = NADPH + H+ + Geranial
